EC 3.5.1.70: aculeacin-A deacylase (BRENDA)
Reaction: aculeacin A + H2O = palmitic acid + deacyl-aculeacin A
Class: Hydrolases > Acting on carbon-nitrogen bonds, other than peptide bonds > In linear amides
Synonyms: aculeacin A acylase, deacylase, aculeacin A, AAC, AuAAC, cyclic lipopeptide acylase, aac1

Takeshima, H.; Inokoshi, J.; Takada, Y.; Tanaka, H.; Omura, S. A deacylation enzyme for aculeacin A, a neutral lipopeptide antibiotic, from Actinoplanes utahensis: purification and characterization (1989), J. Biochem., 105, 606-610.
Organisms: Actinoplanes utahensis, Actinoplanes utahensis NRRL 12052
Protein: NRRL 12052 [Actinoplanes utahensis, Actinoplanes utahensis NRRL 12052]
Substrates and products: aculeacin A + H2O -> cyclo-hexapeptide + palmitic acid (neutral lipopeptide antiyeast, antifungal antibiotic, belongs to echinocandin type antibiotics; product: deacylated peptide, peptide nucleus, has been used as starting compound for creating new and more useful antifungal agents) [Actinoplanes utahensis, Actinoplanes utahensis NRRL 12052]; aculeacin A + H2O -> cyclo-hexapeptide + palmitic acid (catalyzes deacylation of aculeacin A; product: deacylated peptide, peptide nucleus, has been used as starting compound for creating new and more useful antifungal agents) [Actinoplanes utahensis, Actinoplanes utahensis NRRL 12052]; echinocandin A + H2O -> cyclo-hexapeptide + linoleic acid (neutral lipopeptide antiyeast, antifungal antibiotic, belongs to echinocandin type antibiotics; product: deacylated peptide, peptide nucleus, has been used as starting compound for creating new and more useful antifungal agents) [Actinoplanes utahensis]; echinocandin A + H2O -> cyclo-hexapeptide + linoleic acid (catalyzes deacylation of echinocandin A; product: deacylated peptide, peptide nucleus, has been used as starting compound for creating new and more useful antifungal agents) [Actinoplanes utahensis]; echinocandin C + H2O -> cyclo-hexapeptide + linoleic acid (neutral lipopeptide antiyeast, antifungal antibiotic, belongs to echinocandin type antibiotics; product: deacylated peptide, peptide nucleus, has been used as starting compound for creating new and more useful antifungal agents) [Actinoplanes utahensis]; echinocandin C + H2O -> cyclo-hexapeptide + linoleic acid (catalyzes deacylation of echinocandin C; product: deacylated peptide, peptide nucleus, has been used as starting compound for creating new and more useful antifungal agents) [Actinoplanes utahensis]; echinocandin D + H2O -> cyclo-hexapeptide + linoleic acid (neutral lipopeptide antiyeast, antifungal antibiotic, belongs to echinocandin type antibiotics; product: deacylated peptide, peptide nucleus, has been used as starting compound for creating new and more useful antifungal agents) [Actinoplanes utahensis]; echinocandin D + H2O -> cyclo-hexapeptide + linoleic acid (catalyzes deacylation of echinocandin D; product: deacylated peptide, peptide nucleus, has been used as starting compound for creating new and more useful antifungal agents) [Actinoplanes utahensis]; substrate specificity [Actinoplanes utahensis, Actinoplanes utahensis NRRL 12052]; hydrolyzes echinocandin type antibiotics: presumably cyclo-hexapeptides with a long fatty acid side chain, consisting of threonine, hydroxyproline, and several unusual amino acids, the fatty acid constituents may be linoleic, myristic, or palmitic acid [Actinoplanes utahensis, Actinoplanes utahensis NRRL 12052]; no significant activity with ampicillin, tunicamycin, colistin, lankacidin C or blasticidin S [Actinoplanes utahensis, Actinoplanes utahensis NRRL 12052]
Metals and ions: KCl (1 M: 1.47fold activation) [Actinoplanes utahensis]; no significant effect, no activation, by Ca2+, Co2+, Cu2+, Mg2+, Mn2+ or Zn2+ [Actinoplanes utahensis]; NaCl (1 M: 1.69fold activation) [Actinoplanes utahensis]
Inhibitors (-): no inhibition by EDTA, up to 10 mM, no inhibition by Ca2+, Co2+, Cu2+, Mg2+, Mn2+ or Zn2+ [Actinoplanes utahensis]
KM: kinetic data [Actinoplanes utahensis]; 1.53 mM for aculeacin A [Actinoplanes utahensis]
Specific activity: 9.51 µmol/min/mg [Actinoplanes utahensis]
Localisation: extracellular (exoenzyme) [Actinoplanes utahensis]
Source tissue: culture filtrate [Actinoplanes utahensis]
Subunits: dimer (1 * 55000 + 1 * 19000, SDS-PAGE or gel filtration in the presence of 6 M guanidine hydrochloride, two dissimilar subunits) [Actinoplanes utahensis]; dimer (two subunits which are associated by a bond other than disulfide bond) [Actinoplanes utahensis]
Molecular weight: 19000 Da (1 * 55000 + 1 * 19000, SDS-PAGE or gel filtration in the presence of 6 M guanidine hydrochloride, two dissimilar subunits) [Actinoplanes utahensis]; 38000 Da (HPLC gel filtration, the large discrepancy between the molecular weight estimated by HPLC and that estimated by SDS-PAGE is due to the particularly high pI of the enzyme: the molecular weight of acylase should be 74000 Da, the sum of the values of the two subunits obtained by SDS-PAGE) [Actinoplanes utahensis]; 55000 Da (1 * 55000 + 1 * 19000, SDS-PAGE or gel filtration in the presence of 6 M guanidine hydrochloride, two dissimilar subunits) [Actinoplanes utahensis]
pH optimum: pI: above 10.25 [Actinoplanes utahensis]; 7 [Actinoplanes utahensis]
Temperature optimum: 60 °C [Actinoplanes utahensis]
pH stability: 2 (4 h, 30°C: inactivation) [Actinoplanes utahensis]; 4-8 (4 h, 30°C: stable at) [Actinoplanes utahensis]
Thermal stability: 30 °C (4 h, inactivation at pH 2, stable at pH 4-8) [Actinoplanes utahensis]; 60 °C (24 h, 0.1 M phosphate buffer, pH 7, stable at) [Actinoplanes utahensis]; 70 °C (above, 0.1 M phosphate buffer, pH 7, rapid loss of activity) [Actinoplanes utahensis]
Application: pharmacology (useful in preparing deacylated peptides which are used as starting material for semisynthetic antifungal antibiotics, for creating new and more useful antifungal agents) [Actinoplanes utahensis]; synthesis (useful in preparing deacylated peptides which are used as starting material for semisynthetic antifungal antibiotics. Enzyme is used industrially on a large scale to produce the peptide nuclei , i.e. deacetylated cyclic hexapeptides) [Actinoplanes utahensis]

Inokoshi, J.; Takeshima, H.; Omura, S. Identification of precursor peptide of aculeacin A acylase as a protein with proteolytic activity (1993), FEMS Microbiol. Lett., 114, 305-310.
Organisms: Actinoplanes utahensis, Actinoplanes utahensis NRRL 12052
Protein: NRRL 12052 [Actinoplanes utahensis, Actinoplanes utahensis NRRL 12052]
Substrates and products: aculeacin A + H2O -> cyclo-hexapeptide + palmitic acid [Actinoplanes utahensis, Actinoplanes utahensis NRRL 12052]
Localisation: extracellular [Actinoplanes utahensis]
Source tissue: culture filtrate [Actinoplanes utahensis]
Post-translational modification: proteolytic modification (the 87000 Da enzyme precursor protein is processed post-translationally at 37°C, 0.1% SDS for 1 h to 60000 Da and 19000 Da peptides by its own proteolytic activity) [Actinoplanes utahensis]
Subunits: dimer [Actinoplanes utahensis]; monomer (1 * 87000, SDS-PAGE and gel filtration, precursor peptide of aculeacin A acylase) [Actinoplanes utahensis]; the 87000 Da enzyme precursor protein is processed post-translationally at 37°C, 0.1% SDS for 1 h to 60000 Da and 19000 Da peptides by its own proteolytic activity [Actinoplanes utahensis]
Molecular weight: 87000 Da (precursor peptide of aculeacin A acylase, gel filtration and SDS-PAGE) [Actinoplanes utahensis]
pH optimum: 7 [Actinoplanes utahensis]
Temperature optimum: 60 °C [Actinoplanes utahensis]
Purification: enzyme precursor peptide [Actinoplanes utahensis]

Inokoshi, J.; Takeshima, H.; Ikeda, H.; Omura, S. Cloning and sequencing of the aculeacin A acylase-encoding gene from Actinoplanes utahensis and expression in Streptomyces lividans (1992), Gene, 119, 29-35.
Organisms: Actinoplanes utahensis, Actinoplanes utahensis NRRL 12052
Protein: NRRL 12052 [Actinoplanes utahensis, Actinoplanes utahensis NRRL 12052]
Substrates and products: aculeacin A + H2O -> cyclo-hexapeptide + palmitic acid [Actinoplanes utahensis, Actinoplanes utahensis NRRL 12052]
Specific activity: 11.1 µmol/min/mg (from recombinant strain Streptomyces lividans JT46) [Actinoplanes utahensis]
Localisation: extracellular [Actinoplanes utahensis]
Source tissue: culture filtrate (from recombinant strain Streptomyces lividans, about 80% detected in culture filtrate) [Actinoplanes utahensis]
Post-translational modification: proteolytic modification (enzyme is translated as single precursor polypeptide and then processed by proteolytic modification to the active form consisting of two subunits) [Actinoplanes utahensis]
Subunits: dimer (1 * 60300 + 1 * 19100, two dissimilar subunits, calculated from nucleotide sequence) [Actinoplanes utahensis]; enzyme is translated as single precursor polypeptide and then processed by proteolytic processing to the active form consisting of two subunits [Actinoplanes utahensis]
Molecular weight: 19100 Da (1 * 60300 + 1 * 19100, two dissimilar subunits, calculated from nucleotide sequence) [Actinoplanes utahensis]; 60300 Da (1 * 60300 + 1 * 19100, two dissimilar subunits, calculated from nucleotide sequence) [Actinoplanes utahensis]; 84070 Da (precursor peptide of aculeacin A acylase, calculated from nucleotide sequence) [Actinoplanes utahensis]
Cloning: expression in Streptomyces lividans JT46 [Actinoplanes utahensis]
Purification: from recombinant strain Streptomyces lividans JT46 [Actinoplanes utahensis]
Application: pharmacology (useful in producing peptide nuclei, i.e. deacetylated cyclic hexapeptides, for creating new antifungal agents by introducing different acyl moieties) [Actinoplanes utahensis]; synthesis (useful in producing peptide nuclei for creating new antifungal agents by introducing different acyl moieties) [Actinoplanes utahensis]
Names used: AAC [Actinoplanes utahensis]

Inokoshi, J.; Takeshima, H.; Ikeda, H.; Omura, S. Efficient production of aculeacin A acylase in recombinant Streptomyces strains (1993), Appl. Microbiol. Biotechnol., 39, 532-536.
Organisms: Actinoplanes utahensis, Actinoplanes utahensis NRRL 12052
Protein: NRRL 12052 [Actinoplanes utahensis, Actinoplanes utahensis NRRL 12052]
Substrates and products: aculeacin A + H2O -> cyclo-hexapeptide + palmitic acid [Actinoplanes utahensis, Actinoplanes utahensis NRRL 12052]
Specific activity: 9.5-11.5 µmol/min/mg (from recombinant Streptomyces strains) [Actinoplanes utahensis]
Localisation: extracellular [Actinoplanes utahensis]
Source tissue: culture filtrate (from recombinant strains: Streptomyces lividans, Streptomyces albus, Streptomyces avermitilis, Streptomyces ambofaciens, Streptomyces parvulus and Streptomyces griseus) [Actinoplanes utahensis]
Post-translational modification: proteolytic modification (enzyme is translated as single precursor polypeptide and then processed by proteolytic modification to the active form consisting of two subunits) [Actinoplanes utahensis]; proteolytic modification (aculeacin A acylase partially processed by proteases present in each host strain or by autocatalysis, or other processing enzymes concerned with maturation of the small subunit might exist specifically in Actinoplanes utahensis, because small subunits of all recombinant acylases have a different molecular size from that of native Actinoplanes utahensis) [Actinoplanes utahensis]; proteolytic modification (several steps of post-translational proteolytic modification) [Actinoplanes utahensis]; proteolytic modification (enzyme is synthesized initially as a single polypeptide containing a leader peptide, the small subunit, spacer petides, and the large subunit. The precursor is converted to the active heterodimeric form by post-translational proteolytic modification) [Actinoplanes utahensis]; proteolytic modification (productivity of acylase is effected by proteolytic activity in the host strains of recombinant acylases) [Actinoplanes utahensis]
Subunits: dimer [Actinoplanes utahensis]; enzyme is translated as single precursor polypeptide and then processed by proteolytic processing to the active form consisting of two subunits [Actinoplanes utahensis]; the large subunit of all recombinant acylases is 55000 Da, the small subunits, 20500 Da, are always larger than that of the native enzyme [Actinoplanes utahensis]
Cloning: overexpression and overproduction in Streptomyces lividans JT46, Streptomyces albus J1074, Streptomyces ambofaciens ATCC151540, Streptomyces parvulus 2283, Streptomyces avermitilis K139 and Streptomyces griseus ATCC23345, using multi-copy vector pIJ702 [Actinoplanes utahensis]
Purification: from recombinant strains: Streptomyces lividans JT46, Streptomyces avermitilis K139, Streptomyces albus J1074, Streptomyces ambofaciens ATCC151540, Streptomyces parvulus 2283 and Streptomyces griseus ATCC23345 [Actinoplanes utahensis]

Torres-Bacete, J.; Hormigo, D.; Stuart, M.; Arroyo, M.; Torres, P.; Castillon, M.P.; Acebal, C.; Garcia, J.L.; de la Mata, I. Newly discovered penicillin acylase activity of aculeacin A acylase from Actinoplanes utahensis (2007), Appl. Environ. Microbiol., 73, 5378-5381.
Organisms: Actinoplanes utahensis
Substrates and products: penicillin dihydroF + H2O -> ?; penicillin F + H2O -> ?; penicillin G + H2O -> 6-aminopenicillanic acid + phenylacetic acid; penicillin K + H2O -> ?; penicillin V + H2O -> 6-aminopenicillanic acid + phenoxyacetic acid
KM: 1 mM for penicillin K (pH 8.0, 45°C); 5.6 mM for penicillin dihydroF (pH 8.0, 45°C); 15.1 mM for penicillin F (pH 8.0, 45°C); 15.4 mM for Penicillin V (pH 8.0, 45°C); 155.8 mM for penicillin G (pH 8.0, 45°C)
kcat: 1.9 s-1 for penicillin F (pH 8.0, 45°C); 2.2 s-1 for penicillin G (pH 8.0, 45°C); 4.2 s-1 for penicillin dihydroF (pH 8.0, 45°C); 33.3 s-1 for penicillin K (pH 8.0, 45°C); 70.3 s-1 for Penicillin V (pH 8.0, 45°C)
Specific activity: 42.8 µmol/min/mg
pH optimum: 8-8.5 (substrate: penicillin V)
Temperature optimum: 75 °C
Thermal stability: 50 °C (20 min, stable up to); 82 °C (aculeacin A acylase is highly thermostable, with a midpoint transition temperature of 81.5°C)
Cloning: expression in Streptomyces lividans
Purification: recombinant enzyme
Application: synthesis (AuAAC should be considered an industrial biocatalyst with high potential in the production of semisynthetic penicillins)
Names used: AuAAC

Hormigo, D.; de la Mata, I.; Acebal, C.; Arroyo, M. Immobilized aculeacin A acylase from Actinoplanes utahensis: characterization of a novel biocatalyst (2010), Biores. Technol., 101, 4261-4268.
Organisms: Actinoplanes utahensis
Natural substrates and products: aculeacin A + H2O -> ? + palmitic acid
Substrates and products: enzyme hydrolyzes the acyl moieties of antifungal echinocandin antibiotics, efficiently hydrolyzes penicillin V and natural aliphatic penicillins to yield 6-aminopenicillanic acid; penicillin dihydroF + H2O -> 6-aminopenicillanic acid + hexanoic acid; penicillin F + H2O -> 6-aminopenicillanic acid + (3E)-hex-3-enoic acid; penicillin K + H2O -> 6-aminopenicillanic acid + octanoic acid; penicillin V + H2O -> 6-aminopenicillanic acid + phenoxyacetic acid
KM: 0.45 mM for penicillin K (recombinant immobilized enzyme, Vmax: 7.6 micromol of produced 6-aminopenicillanic acid min-1/g wet biocatalyst, pH 8, 45°C); 3.9 mM for penicillin dihydroF (recombinant immobilized enzyme, Vmax: 1.45 micromol of produced 6-aminopenicillanic acid min-1/g wet biocatalyst, pH 8, 45°C); 6.3 mM for aculeacin A (recombinant immobilized enzyme, Vmax: 35.2 micromol of hydrolzed aculeacin A min-1/g wet biocatalyst, pH 7, 60°C); 6.45 mM for Penicillin V (recombinant immobilized enzyme, Vmax: 35.2 micromol of produced 6-aminopenicillanic acid min-1/g wet biocatalyst, pH 8, 45°C); 9.5 mM for penicillin F (recombinant immobilized enzyme, Vmax: 0.54 micromol of produced 6-aminopenicillanic acid min-1/g wet biocatalyst, pH 8, 45°C)
Specific activity: 35.2 U/g wet carrier recombinant immobilized enzyme, hydrolysis of penicillin V, pH 8, 45°C
Function: physiological function (enzyme hydrolyzes the acyl moieties of antifungal echinocandin antibiotics, efficiently hydrolyzes penicillin V and natural aliphatic penicillins to yield 6-aminopenicillanic acid)
pH optimum: 7 (assay at, substrate aculeacin A); 8 (assay at); 8.5 (recombinant immobilized enzyme, highest activity with penicillin V, above the activity decreases very quickly as a result of the denaturation of the enzyme, 40°C)
pH range: 6.5-11 (ca. 17 U/g wet carrier at pH 6.5 and ca. 20 U/g wet carrier at pH 11)
Temperature optimum: 45 °C (assay at); 60 °C (assay at, substrate aculeacin A); 75 °C (recombinant immobilized enzyme, highest activity with penicillin V, above the activity decreased very quickly as a result of the denaturation of the enzyme, pH 8.0)
pH stability: 6.5-11 (the immobilized enzyme is stable at the whole pH range from pH 6.5 to 11. Stability is tested for the storage of the biocatalyst for two hours at different pH values at 4°C)
Thermal stability: half-life of the soluble enzyme at 65°C is estimate, t1/2: 477 min; 45 °C (both soluble and immobilized enzyme apparently suffers no loss of enzymatic activity when stored at 45°C for at least 550 min); 65 °C (the recombinant immobilized enzyme is highly thermostable since it suffers no loss of activity at 65°C and pH 8.0 during 3 h); 75 °C (the recombinant immobilized enzyme is completely deactivated after its incubation during two hours at temperatures above 75°C)
Storage: the recombinant immobilized enzyme can be recycled for at least 30 consecutive batch reactions at pH 8.0 and 45°C without loss of catalytic activity. Both soluble and immobilized enzyme apparently suffers no loss of enzymatic activity when stored at 45°C for at least 550 min
Cloning: recombinant enzyme covalently immobilized onto several epoxy-activated supports in order to obtain a robust biocatalyst to be used in industrial bioreactors. The best biocatalyst is obtained by attaching the enzyme on Sepabeads EC-EP5
Application: biotechnology (recombinant enzyme covalently immobilized onto several epoxy-activated supports in order to obtain a robust biocatalyst to be used in industrial bioreactors. The best biocatalyst is obtained by attaching the enzyme on Sepabeads EC-EP5)
Names used: aculeacin A acylase; AuAAC

Isogai, Y.; Nakayama, K. Alteration of substrate selection of antibiotic acylase from beta-lactam to echinocandin (2015), Protein Eng., Des. Sel., 49-56 .
Organisms: Actinoplanes utahensis, Actinoplanes utahensis NRRL 13244
Protein: D9N575 [Actinoplanes utahensis, Actinoplanes utahensis NRRL 13244]
Natural substrates and products: aculeacin A + H2O -> cyclo-hexapeptide + palmitic acid [Actinoplanes utahensis, Actinoplanes utahensis NRRL 13244]; echinocandin A + H2O -> cyclo-hexapeptide + linoleic acid [Actinoplanes utahensis, Actinoplanes utahensis NRRL 13244]; a cephalosporin acylase (EC 3.5.1.93) enzyme mutant with binding pocket altered for the binding of long acyl chain shows lower enzymatic activity with cephalosporin but higher activity with aculeacin A, in comparison with the wild-type enzyme [Actinoplanes utahensis, Actinoplanes utahensis NRRL 13244]; penicillin G + H2O -> ? [Actinoplanes utahensis, Actinoplanes utahensis NRRL 13244]
Substrates and products: aculeacin A + H2O -> cyclo-hexapeptide + palmitic acid (preferred substrate) [Actinoplanes utahensis, Actinoplanes utahensis NRRL 13244]
Function: evolution (the antibiotic acylases belong to the N-terminal nucleophile hydrolase superfamily) [Actinoplanes utahensis]; metabolism (antibiotic acylases cephalosporin acylase (EC 3.5.1.93) and penicillin G acylase (EC 3.5.1.11) catalyze the deacylation of beta-lactam antibiotics, while aculeacin A acylase (AAC) is known to be an alternative acylase class catalyzing the deacylation of echinocandin or cyclic lipopeptide antibiotic compounds) [Actinoplanes utahensis]; three-dimensional homology models of AAC are constructed, and docking simulation with substrate ligands is performed for AAC. Enzyme AAC has the deep narrow binding pocket for the long-chain fatty acyl group of the echinocandin molecule [Actinoplanes utahensis]
Cloning: gene aac1, DNA and amino acid sequence determination and analysis [Actinoplanes utahensis]
Application: synthesis (antibiotic acylases are key enzymes for the industrial production of antibiotic drugs) [Actinoplanes utahensis]
Names used: AAC [Actinoplanes utahensis]; aac1 [Actinoplanes utahensis]; aculeacin A acylase [Actinoplanes utahensis]; cyclic lipopeptide acylase [Actinoplanes utahensis]